A KEGG ortholog group

[Functional classification]
  KEGG Orthology (KO) > Not Included in Pathway or Brite > Unclassified: signaling and cellular processes > Signaling proteins

This ortholog is guanine nucleotide-exchange factor.
KEGG ortholog K13462
Symbol: MIN7

[Genes in model organisms]
  Arabidopsis thaliana (thale cress): ATMIN7
  Oryza sativa japonica (Japanese rice): 4343618

[References]
  Nomura K et al. A bacterial virulence protein suppresses host innate immunity to cause plant disease. Science 313:220-3 (2006) doi:10.1126/science.1129523
